Relations of Homo sapiens L-saccharopinate(1-) in Recon X, through Pathway Commons
The pairs below are inferred automatically from reactions and complexes. Any citations are for those, not for the pair itself.

L-saccharopinate(1-) is produced from 2-oxoglutarate(2-) [PMID 10775527]; L-allysine [PMID 235294, 4774398]; L-glutamate(1-) [PMID 235294, 4774398]; L-lysinium(1+) [PMID 10775527].
L-saccharopinate(1-) is used to produce L-allysine [PMID 235294, 4774398, 10775527]; L-glutamate(1-) [PMID 235294, 4774398, 10775527].